Reaction: H(+) (MNXM1) [side 1] + propane-1,3-diamine (MNXM350) [side 1] + ADP (MNXM40333) [side 1] + phosphate (MNXM9) [side 1] = propane-1,3-diamine (MNXM350) [side 2] + ATP (MNXM3) [side 1] + H2O (WATER) [side 1]
Mass and charge balanced. Transport between compartments.
Compounds:
- H(+) (MNXM1; mnx:PROTON), H, charge 1, SMILES [H+]
- propane-1,3-diamine (MNXM350; chebi:57484), C3H12N2, charge 2, SMILES [NH3+]CCC[NH3+]
- ADP (MNXM40333; chebi:456216), C10H12N5O10P2, charge -3, SMILES NC1=NC=NC2=C1N=CN2[C@@H]1O[C@H](COP(=O)([O-])OP(=O)([O-])[O-])[C@@H](O)[C@H]1O
- phosphate (MNXM9; chebi:43474), HO4P, charge -2, SMILES [H]OP(=O)([O-])[O-]
- ATP (MNXM3; chebi:30616), C10H12N5O13P3, charge -4, SMILES NC1=NC=NC2=C1N=CN2[C@@H]1O[C@H](COP(=O)([O-])OP(=O)([O-])OP(=O)([O-])[O-])[C@@H](O)[C@H]1O
- H2O (WATER; mnx:WATER), H2O, charge 0, SMILES [H]O[H]

The same reaction in each source database:
- BiGG: ADP C10H12N5O10P2 [cytosol] + H+ [cytosol] + Phosphate [cytosol] + 1 3 Diaminopropane C3H12N2 [cytosol] = ATP C10H12N5O13P3 [cytosol] + H2O H2O [cytosol] + 1 3 Diaminopropane C3H12N2 [periplasm]

Names: 1 3 diaminopromane transport via ABC system periplasm

Source identifiers: BiGG 13DAMPPabcpp
MetaNetX MNXR153787
